One subsystem of RECON1, a genome-scale metabolic model of Homo sapiens: 46 reactions and 11 genes.

reaction | equation | compartment | EC | gene rule | PMID
UDP-GlcNAc:betaGal beta-1,3-N-acetylglucosaminyltransferase 5 | Galactosyl glucosyl ceramide + UDP-N-acetyl-D-glucosamine -> (Gal)1 (Glc)1 (GlcNAc)1 (Cer)1 + H+ + UDP | golgi apparatus | - | B3GNT5 | -
Beta galactosyltransferase | (Gal)1 (Glc)1 (GlcNAc)1 (Cer)1 + UDPgalactose -> Lc4Cer + H+ + UDP | golgi apparatus | - | - | -
Galactoside 2-alpha-L-fucosyltransferase 1 | Lc4Cer + GDP-L-fucose -> Type IH glycolipid + GDP + H+ | golgi apparatus | 2.4.1.69 | FUT1 | -
ABO blood group (transferase A, alpha 1-3-N-acetylgalactosaminyltransferase; transferase B, alpha 1-3-galactosyltransferase) | Type IH glycolipid + UDP-N-acetyl-D-galactosamine -> Type IA glycolipid + H+ + UDP | golgi apparatus | - | ABO | -
Fucosyltransferase 3 (galactoside 3(4)-L-fucosyltransferase, Lewis blood group included) 1 | Type IA glycolipid + GDP-L-fucose -> (Gal)2 (GalNAc)1 (Glc)1 (GlcNAc)1 (LFuc)2 (Cer)1 + GDP + H+ | golgi apparatus | - | FUT3 | -
ABO blood group (transferase A, alpha 1-3-N-acetylgalactosaminyltransferase; transferase B, alpha 1-3-galactosyltransferase) | Type IH glycolipid + UDPgalactose -> Type IB glycolipid + H+ + UDP | golgi apparatus | - | ABO | -
Fucosyltransferase 3 (galactoside 3(4)-L-fucosyltransferase, Lewis blood group included) 1 | Type IB glycolipid + GDP-L-fucose -> (Gal)3 (Glc)1 (GlcNAc)1 (LFuc)2 (Cer)1 + GDP + H+ | golgi apparatus | - | FUT3 | -
Fucosyltransferase 3 (galactoside 3(4)-L-fucosyltransferase, Lewis blood group included) 1 | Type IH glycolipid + GDP-L-fucose -> Leb glycolipid + GDP + H+ | golgi apparatus | - | FUT3 | -
Fucosyltransferase 3 (galactoside 3(4)-L-fucosyltransferase, Lewis blood group included) 1 | Lc4Cer + GDP-L-fucose -> Lea glycolipid + GDP + H+ | golgi apparatus | - | FUT3 | -
ST3 beta-galactoside alpha-2,3-sialyltransferase 3 | CMP-N-acetylneuraminate + Lc4Cer -> (Gal)3 (Glc)1 (GlcNAc)1 (Cer)1 + CMP + H+ | golgi apparatus | - | ST3GAL3 or ST3GAL3 or ST3GAL3 or ST3GAL3 or ST3GAL3 or ST3GAL3 or ST3GAL3 or ST3GAL3 or ST3GAL3 or ST3GAL3 or ST3GAL3 | -
Fucosyltransferase 3 (galactoside 3(4)-L-fucosyltransferase, Lewis blood group included) 1 | (Gal)3 (Glc)1 (GlcNAc)1 (Cer)1 + GDP-L-fucose -> IV3-a-Neu5Ac,III4-a-Fuc-Lc4Cer + GDP + H+ | golgi apparatus | - | FUT3 | -
UDP-GlcNAc:betaGal beta-1,3-N-acetylglucosaminyltransferase 3, Golgi apparatus | (Gal)1 (Glc)1 (GlcNAc)1 (Cer)1 + UDPgalactose -> Lactoneotetraosylceramide + H+ + UDP | golgi apparatus | - | B3GNT3 | -
UDP-GlcNAc:betaGal beta-1,3-N-acetylglucosaminyltransferase 1 | Lactoneotetraosylceramide + UDP-N-acetyl-D-glucosamine -> NLc5Cer + H+ + UDP | golgi apparatus | - | B3GNT2 | -
UDP-GlcNAc:betaGal beta-1,3-N-acetylglucosaminyltransferase 3, Golgi apparatus | NLc5Cer + UDPgalactose -> I-antigen + H+ + UDP | golgi apparatus | - | B3GNT3 | -
UDP-GlcNAc:betaGal beta-1,3-N-acetylglucosaminyltransferase 1 | I-antigen + UDP-N-acetyl-D-glucosamine -> NLc7Cer + H+ + UDP | golgi apparatus | - | B3GNT2 or B3GNT2 | -
UDP-GlcNAc:betaGal beta-1,3-N-acetylglucosaminyltransferase 3, Golgi apparatus | NLc7Cer + UDPgalactose -> NLc8Cer + H+ + UDP | golgi apparatus | - | B3GNT3 | -
Alpha-(1,3)-fucosyltransferase | NLc8Cer + GDP-L-fucose -> (Gal)4 (Glc)1 (GlcNAc)3 (LFuc)1 (Cer)1 + GDP + H+ | golgi apparatus | - | FUT9 | -
Alpha-(1,3)-fucosyltransferase | (Gal)4 (Glc)1 (GlcNAc)3 (LFuc)1 (Cer)1 + GDP-L-fucose -> (Gal)4 (Glc)1 (GlcNAc)3 (LFuc)2 (Cer)1 + GDP + H+ | golgi apparatus | - | FUT9 | -
Alpha-(1,3)-fucosyltransferase | (Gal)4 (Glc)1 (GlcNAc)3 (LFuc)2 (Cer)1 + GDP-L-fucose -> (Gal)4 (Glc)1 (GlcNAc)3 (LFuc)3 (Cer)1 + GDP + H+ | golgi apparatus | - | FUT9 | -
Galactoside 2-alpha-L-fucosyltransferase 1 | I-antigen + GDP-L-fucose -> VI2Fuc-nLc6 + GDP + H+ | golgi apparatus | - | FUT1 | -
ABO blood group (transferase A, alpha 1-3-N-acetylgalactosaminyltransferase; transferase B, alpha 1-3-galactosyltransferase) | VI2Fuc-nLc6 + UDP-N-acetyl-D-galactosamine -> (Gal)3 (GalNAc)1 (Glc)1 (GlcNAc)2 (LFuc)1 (Cer)1 + H+ + UDP | golgi apparatus | - | ABO | -
UDP-GlcNAc:betaGal beta-1,3-N-acetylglucosaminyltransferase 3, Golgi apparatus | (Gal)3 (GalNAc)1 (Glc)1 (GlcNAc)2 (LFuc)1 (Cer)1 + UDPgalactose -> (Gal)4 (GalNAc)1 (Glc)1 (GlcNAc)2 (LFuc)1 (Cer)1 + H+ + UDP | golgi apparatus | - | B3GNT3 | -
Galactoside 2-alpha-L-fucosyltransferase 1 | (Gal)4 (GalNAc)1 (Glc)1 (GlcNAc)2 (LFuc)1 (Cer)1 + GDP-L-fucose -> (Gal)4 (GalNAc)1 (Glc)1 (GlcNAc)2 (LFuc)2 (Cer)1 + GDP + H+ | golgi apparatus | - | FUT1 | -
ABO blood group (transferase A, alpha 1-3-N-acetylgalactosaminyltransferase; transferase B, alpha 1-3-galactosyltransferase) | (Gal)4 (GalNAc)1 (Glc)1 (GlcNAc)2 (LFuc)2 (Cer)1 + UDP-N-acetyl-D-galactosamine -> Type IIIAb + H+ + UDP | golgi apparatus | - | ABO | -
ABO blood group (transferase A, alpha 1-3-N-acetylgalactosaminyltransferase; transferase B, alpha 1-3-galactosyltransferase) | VI2Fuc-nLc6 + UDPgalactose -> (Gal)4 (Glc)1 (GlcNAc)2 (LFuc)1 (Cer)1 + H+ + UDP | golgi apparatus | - | ABO | -
Alpha-(1,3)-fucosyltransferase | VI2Fuc-nLc6 + GDP-L-fucose -> (Gal)3 (Glc)1 (GlcNAc)2 (LFuc)2 (Cer)1 + GDP + H+ | golgi apparatus | - | FUT9 | -
Alpha-(1,3)-fucosyltransferase | (Gal)3 (Glc)1 (GlcNAc)2 (LFuc)2 (Cer)1 + GDP-L-fucose -> (Gal)3 (Glc)1 (GlcNAc)2 (LFuc)3 (Cer)1 + GDP + H+ | golgi apparatus | - | FUT9 | -
Alpha-(1,3)-fucosyltransferase | I-antigen + GDP-L-fucose -> V3Fuc-nLc6Cer + GDP + H+ | golgi apparatus | - | FUT9 | -
Alpha-(1,3)-fucosyltransferase | V3Fuc-nLc6Cer + GDP-L-fucose -> V3Fuc,III3Fuc-nLc6Cer + GDP + H+ | golgi apparatus | - | FUT9 | -
Alpha-(1,3)-fucosyltransferase | I-antigen + GDP-L-fucose -> III3Fuc-nLc6Cer + GDP + H+ | golgi apparatus | - | FUT9 | -
N-acetyllactosaminide beta-1,6-N-acetylglucosaminyl-transferase | I-antigen + UDP-N-acetyl-D-glucosamine -> (Gal)3 (Glc)1 (GlcNAc)3 (Cer)1 + H+ + UDP | golgi apparatus | - | GCNT2 | -
UDP-GlcNAc:betaGal beta-1,3-N-acetylglucosaminyltransferase 3, Golgi apparatus | (Gal)3 (Glc)1 (GlcNAc)3 (Cer)1 + UDPgalactose -> I-antigen + H+ + UDP | golgi apparatus | - | B3GNT3 | -
Galactoside 2-alpha-L-fucosyltransferase 1 | I-antigen + 2 GDP-L-fucose -> (Gal)4 (Glc)1 (GlcNAc)3 (LFuc)2 (Cer)1 + 2 GDP + 2 H+ | golgi apparatus | - | FUT1 | -
ABO blood group (transferase A, alpha 1-3-N-acetylgalactosaminyltransferase; transferase B, alpha 1-3-galactosyltransferase) | (Gal)4 (Glc)1 (GlcNAc)3 (LFuc)2 (Cer)1 + 2 UDPgalactose -> (Gal)6 (Glc)1 (GlcNAc)3 (LFuc)2 (Cer)1 + 2 H+ + 2 UDP | golgi apparatus | - | ABO | -
Type 2 lactosamine alpha-2,3-sialyltransferase | CMP-N-acetylneuraminate + I-antigen -> VI3NeuAc-nLc6Cer + CMP + H+ | golgi apparatus | - | ST3GAL6 | -
Galactoside 2-alpha-L-fucosyltransferase 1 | Lactoneotetraosylceramide + GDP-L-fucose -> Type IIH glycolipid + GDP + H+ | golgi apparatus | - | FUT1 | -
ABO blood group (transferase A, alpha 1-3-N-acetylgalactosaminyltransferase; transferase B, alpha 1-3-galactosyltransferase) | Type IIH glycolipid + UDPgalactose -> (Gal)3 (Glc)1 (GlcNAc)1 (LFuc)1 (Cer)1 + H+ + UDP | golgi apparatus | - | ABO | -
ABO blood group (transferase A, alpha 1-3-N-acetylgalactosaminyltransferase; transferase B, alpha 1-3-galactosyltransferase) | Type IIH glycolipid + UDP-N-acetyl-D-galactosamine -> (Gal)2 (GalNAc)1 (Glc)1 (GlcNAc)1 (LFuc)1 (Cer)1 + H+ + UDP | golgi apparatus | - | ABO | -
UDP-GlcNAc:betaGal beta-1,3-N-acetylglucosaminyltransferase 3, Golgi apparatus | (Gal)2 (GalNAc)1 (Glc)1 (GlcNAc)1 (LFuc)1 (Cer)1 + UDPgalactose -> (Gal)3 (GalNAc)1 (Glc)1 (GlcNAc)1 (LFuc)1 (Cer)1 + H+ + UDP | golgi apparatus | - | B3GNT3 | -
Galactoside 2-alpha-L-fucosyltransferase 1 | (Gal)3 (GalNAc)1 (Glc)1 (GlcNAc)1 (LFuc)1 (Cer)1 + GDP-L-fucose -> Type IIIH glycolipid + GDP + H+ | golgi apparatus | - | FUT1 | -
ABO blood group (transferase A, alpha 1-3-N-acetylgalactosaminyltransferase; transferase B, alpha 1-3-galactosyltransferase) | Type IIIH glycolipid + UDP-N-acetyl-D-galactosamine -> Type IIIA glycolipid + H+ + UDP | golgi apparatus | - | ABO | -
Alpha-(1,3)-fucosyltransferase | Type IIH glycolipid + GDP-L-fucose -> Ley glycolipid + GDP + H+ | golgi apparatus | - | FUT9 | -
Alpha-(1,3)-fucosyltransferase | Lactoneotetraosylceramide + GDP-L-fucose -> Lacto-N-fucopentaosyl III ceramide + GDP + H+ | golgi apparatus | - | FUT9 | -
Type 2 lactosamine alpha-2,3-sialyltransferase | CMP-N-acetylneuraminate + Lactoneotetraosylceramide -> Sialyl-3-paragloboside + CMP + H+ | golgi apparatus | 2.4.99.10 | ST3GAL6 | -
Alpha-(1,3)-fucosyltransferase | Sialyl-3-paragloboside + GDP-L-fucose -> IV3-a-NeuAc,III3-a-Fuc-nLc4Cer + GDP + H+ | golgi apparatus | - | FUT9 | -
Alpha-2,8-sialyltransferase 8E | Sialyl-3-paragloboside + CMP-N-acetylneuraminate -> 3',8'-LD1 + CMP + H+ | golgi apparatus | - | ST8SIA5 | -

Genes: ABO, B3GNT2, B3GNT3, B3GNT5, FUT1, FUT3, FUT9, GCNT2, ST3GAL3, ST3GAL6, ST8SIA5

Subsystem: Blood Group Biosynthesis